Silicon
Rattus norvegicus, Comparative Toxicogenomics Database, MeSH D012825

Silicon results in decreased activity of protein:
- Ache, Bche (PMID 29886234)

Silicon results in increased secretion of protein:
- Il1b (PMID 20439179)

Silicon results in increased expression of:
- Ptgs2 (PMID 20439179)

Silicon results in decreased expression of:
- Tnf (PMID 20439179)

Interactions in context:
- Silicon inhibits the reaction [aluminum nitrate results in decreased expression of CAT mRNA] (PMID 29886234)
- Silicon inhibits the reaction [aluminum nitrate results in decreased expression of CAT protein] (PMID 29886234)
- Silicon inhibits the reaction [aluminum nitrate results in decreased expression of GSR mRNA] (PMID 29886234)
- Silicon inhibits the reaction [aluminum nitrate results in decreased expression of GSR protein] (PMID 29886234)
- Silicon inhibits the reaction [aluminum nitrate results in decreased expression of NFE2L2 mRNA] (PMID 29886234)

Effects on cell and tissue processes:
- Silicon inhibits the reaction [aluminum nitrate affects behavior] (PMID 29886234)
- Silicon inhibits the reaction [aluminum nitrate results in decreased cell redox homeostasis], in Brain (PMID 29886234)
- Silicon inhibits the reaction [aluminum nitrate results in increased glutathione metabolic process], in Brain (PMID 29886234)
- Silicon inhibits the reaction [[aluminum nitrate results in increased glutathione metabolic process] which results in decreased abundance of Glutathione], in Brain (PMID 29886234)
- Silicon inhibits the reaction [[aluminum nitrate results in increased glutathione metabolic process] which results in increased abundance of Glutathione Disulfide], in Brain (PMID 29886234)
- Silicon inhibits the reaction [aluminum nitrate results in increased lipid oxidation], in Brain (PMID 29886234)
- Silicon inhibits the reaction [[aluminum nitrate results in increased lipid oxidation] which results in increased abundance of Malondialdehyde], in Brain (PMID 29886234)
